Organism: Ruegeria pomeroyi (strain ATCC 700808 / DSM 15171 / DSS-3) (Silicibacter pomeroyi)

Sub-pathway: GMP from guanine
Step 1 of 1: Xanthine-guanine phosphoribosyltransferase, gene gpt (SPO2143), UniProt Q5LRI5, EC 2.4.2.-, 2.4.2.22
  guanine + 5-phospho-alpha-D-ribose 1-diphosphate => GMP + diphosphate [RHEA:25424]
  xanthine + 5-phospho-alpha-D-ribose 1-diphosphate => XMP + diphosphate [RHEA:10800]
  hypoxanthine + 5-phospho-alpha-D-ribose 1-diphosphate => IMP + diphosphate [RHEA:17973]
  Cofactors: Mg(2+)
  Location: Cell inner membrane; Peripheral membrane protein
  Evidence for the pathway: by sequence model

Pathway: GMP biosynthesis via salvage pathway (purine metabolism) in Ruegeria pomeroyi (strain ATCC 700808 / DSM 15171 / DSS-3) (Silicibacter pomeroyi).
